A KEGG ortholog group

Functional classification
  KEGG Orthology (KO) > Not Included in Pathway or Brite > Unclassified: metabolism > Enzymes with EC numbers
  Enzymes > 3. Hydrolases > 3.2  Glycosylases > 3.2.1  Glycosidases, i.e. enzymes that hydrolyse O- and S-glycosyl compounds > 3.2.1.59  this ortholog

Name of this ortholog: glucan endo-1,3-alpha-glucosidase
KEGG ortholog K08254
EC: 3.2.1.59

Genes in model organisms
  Schizosaccharomyces pombe (fission yeast): agn2, agn1

Cross-references
  GO: 0051118

References
  Bajaj I et al. Functional characterization of a Penicillium chrysogenum mutanase gene induced upon co-cultivation with Bacillus subtilis. BMC Microbiol 14:114 (2014) doi:10.1186/1471-2180-14-114
